Hippo/Warts pathway

Organism: Drosophila melanogaster
Source: Reactome R-DME-390146

The Hippo/Warts signalling pathway has been shown to be crucial in control of organ size in both Drosophila and mammals. Such regulation is achieved by transcriptional activation of target genes such as cyclins A, B, and E; E2F1; Diap1; and bantam microRNA.
The cadherin domain containing transmembrane protein Fat (FT) interacts with another cadherin domain containing protein Dachsous (DS). FT inhibits the unconventional myosin, Dachs (D), by reducing its accumulation at the plasma membrane. So, D fails to get access to and interact with the serine/threonine kinase Warts (WTS). WTS is a key component in the Hippo kinase cassette. In this, the active Ser/Thr kinase Hippo (HPO) homodimer interacts and activates the scaffolding protein Salvador (SAV). This in turn recruits WTS which correspondingly recruits its the protein Mob as tumor suppressor (MATS) which activates WTS. Active WTS recruits the transcriptional co-activator Yorkie (YKI) to this complex assembly. YKI is phosphorylated and and binds to a 14-3-3 dimer so that it is retained in the cytosol and unable to enter the nucleus and activate it's target genes and consequently growth can be stopped. Recently, phosphorylation-independent negative regulation of YKI has been observed. Binding of its WW domains to PPXY sequence motifs found in HPO, WTS, and the FERM domain containing Expanded (EX) means that YKI remains in the cytosol and does not enter the nucleus to activate its target genes.
In the absence of the FT:DS interaction, D accumulates at the plasma membrane where it interacts with WTS and inhibits it. D also reduces levels of EX at the plasma membrane. Merlin (MER) is in its inactive phosphorylated state. HPO homodimer, SAV, and WTS remain unphosphorylated and inactive. YKI is not phosphorylated and translocates to the nucleus where it complexes with Scalloped (SD) or Homothorax (HTH) and Teashirt (TSH) to promote the transcription of its target genes.
Two cytoplasmic Band 4.1 superfamily members, Merlin (MER) and EX which contain a FERM (Four-point one, Ezrin, Radixin, Moesin) domain are believed to regulate HPO by promoting its phosphorylation, however, the precise mechanism of this and how MER and EX are themselves activated remains unknown. Additionally, unactivated unphosphorylated HPO associates with Ras association family member (RASSF) where it remains in its inactive state.
Two upstream components of the Hippo/Warts pathway are important target genes involved in feedback regulation. These target genes encode the proteins EX and Four-jointed (FJ), a golgi Ser/Thr kinase involved in regulating FT. HPO has been reported as phosphorylating Thread (TH) aka Diap1 affecting its stability. These show that feedback regulation is present in this signalling pathway.
Another example of feedback regulation in this pathway involves the small protein Lowfat (LFT) which binds to and influences levels of both FT and DS, which in turn have influence on levels of LFT.
PMID: 16439203, 17318211, 18697904, 17622252

Part of: Drosophila signaling pathways
Sub-pathways:
- DS ligand bound to FT receptor
- DS ligand not bound to FT receptor

Participating genes (sub-pathways included) (18): 14-3-3epsilon, 14-3-3zeta, Diap1, Rassf, dachs, dco, ds, ex, ft, hpo, hth, lft, mats, sav, sd, tsh, wts, yki